# ITGB3-ITGAV-VTN complex

Organism: Homo sapiens
Source: CORUM
Purification: affinity chromatography technology
Reference: PMID 10835423

In beta(3)-LNCaP cells, alpha(v)beta(3) mediates cell migration and PI 3-kinase/AKT pathway activation on vitronectin, whereas adhesion to osteopontin does not support alpha(v)beta(3)-mediated cell migration and PI 3-kinase/AKT pathway activation.

Subunits (3):
- ITGAV (integrin subunit alpha V): Integrin alpha-V
- ITGB3 (integrin subunit beta 3): Integrin beta-3
- VTN (vitronectin): Vitronectin

Synonyms: integrin complex
Functions: cell migration
